Regulon: TrpR regulon
Organism: Chlamydophila caviae GPIC
Source: RegPrecise 3
Regulator type: Transcription factor
Regulation mode: repressor
Size: 8 genes in 1 operons
Method: comparative genomics reconstruction; positions are relative to the first gene's start codon
Biological process: Tryptophan biosynthesis
Effector: Tryptophan
Regulator family: TrpR
Regulator locus tag: CCA00562
Regulog: TrpR - Chlamydiales

Regulated operons:
Operon trpR-trpD-trpC-trpF-trpB-trpA-kynU-prsA
  Site: TGTAATGCTGTAGCATTACA at -39 (score 7)
  trpR (CCA00562): trp operon repressor
  trpD (CCA00563): Anthranilate phosphoribosyltransferase (EC 2.4.2.18)
  trpC (CCA00564): Indole-3-glycerol phosphate synthase (EC 4.1.1.48)
  trpF (CCA00565): Phosphoribosylanthranilate isomerase (EC 5.3.1.24)
  trpB (CCA00566): Tryptophan synthase beta chain (EC 4.2.1.20)
  trpA (CCA00567): Tryptophan synthase alpha chain (EC 4.2.1.20)
  kynU (CCA00568): Kynureninase (EC 3.7.1.3)
  prsA (CCA00569): Ribose-phosphate pyrophosphokinase (EC 2.7.6.1)
